Organism: Homo sapiens
Source: UniProt family, family

Members (16):
- GNA11, GNA12, GNA13, GNA14, GNA15, GNAI1, GNAI2, GNAI3, GNAL, GNAO1, GNAQ, GNAS, GNAT1, GNAT2, GNAT3, GNAZ

Category: G-alpha